A mathematical model

Component F16BP
  F16BP = 0
Component G3P
  values: G3P = 24 millimolar
  d(G3P)/dtime = -V_Gpp_p + V_Gpd_p
Component DHAP
  DHAP = 0.59
Component ATP
  ATP = 2.37
Component ADP
  ADP = 2.17
Component NADH
  NADH = 1.87
Component NAD
  NAD = 1.45
Component Pi
  Pi_ = 2.17
Component V_Gpd_p
  values: K_F16BP = 4.8 millimolar, K_ATP = 0.73 millimolar, K_ADP = 2 millimolar, K_NAD = 0.93 millimolar, K_NADH = 0.023 millimolar, K_G3P = 1.2 millimolar, K_DHAP = 0.54 millimolar, K_eq = 10000, Vf = 36 flux
  V_Gpd_p = Vf / (K_NADH * K_DHAP) * (NADH * DHAP - NAD * G3P / K_eq) / ((1 + F16BP / K_F16BP + ATP / K_ATP + ADP / K_ADP) * (1 + NADH / K_NADH + NAD / K_NAD) * (1 + DHAP / K_DHAP + G3P / K_G3P))
Component V_Gpp_p
  values: K_G3P = 3.5 millimolar, K_Pi = 1 millimolar, V = 18 flux
  V_Gpp_p = V * G3P / K_G3P / ((1 + G3P / K_G3P) * (1 + Pi_ / K_Pi))

This is Metabolic Control Analysis of Glycerol Synthesis in Saccharomyces cerevisiae (CellML model, repository ModelEngineering/ExplorerSB).

Publication: PMID 12200299

This model runs in COR and OpenCell and the units are consistent throughout. The model does not currently reproduce the published results, possibly due to missing parameter values in the paper.
ABSTRACT: Glycerol, a major by-product of ethanol fermentation by Saccharomyces cerevisiae, is of significant importance to the wine, beer, and ethanol production industries. To gain a clearer understanding of and to quantify the extent to which parameters of the pathway affect glycerol flux in S. cerevisiae, a kinetic model of the glycerol synthesis pathway has been constructed. Kinetic parameters were collected from published values. Maximal enzyme activities and intracellular effector concentrations were determined experimentally. The model was validated by comparing experimental results on the rate of glycerol production to the rate calculated by the model. Values calculated by the model agreed well with those measured in independent experiments. The model also mimics the changes in the rate of glycerol synthesis at different phases of growth. Metabolic control analysis values calculated by the model indicate that the NAD(+)-dependent glycerol 3-phosphate dehydrogenase-catalyzed reaction has a flux control coefficient (C(J)v1) of approximately 0.85 and exercises the majority of the control of flux through the pathway. Response coefficients of parameter metabolites indicate that flux through the pathway is most responsive to dihydroxyacetone phosphate concentration (R(J)DHAP= 0.48 to 0.69), followed by ATP concentration (R(J)ATP = -0.21 to -0.50). Interestingly, the pathway responds weakly to NADH concentration (R(J)NADH = 0.03 to 0.08). The model indicates that the best strategy to increase flux through the pathway is not to increase enzyme activity, substrate concentration, or coenzyme concentration alone but to increase all of these parameters in conjunction with each other.
The complete original paper reference is cited below:
Metabolic Control Analysis of Glycerol Synthesis in Saccharomyces cerevisiae , Garth R. Cronwright, Johann M. Rohwer, and Bernard A. Prior, 2002, Applied and Environmental Microbiology , 68, 4448-4456. PubMed ID: 12200299